Pathway figure: Pancracine, a Montanine-Type Amaryllidaceae Alkaloid, Inhibits Proliferation of A549 Lung Adenocarcinoma Cells and Induces Apoptotic Cell Death in MOLT-4 Leukemic Cells
Paper: Pancracine, a Montanine-Type Amaryllidaceae Alkaloid, Inhibits Proliferation of A549 Lung Adenocarcinoma Cells and Induces Apoptotic Cell Death in MOLT-4 Leukemic Cells. Darja Koutová, et al. Int J Mol Sci. 2021 Jul;22(13):7014. PMC8269071, F10
Candidate Homo sapiens genes, from OCR of the figure and alias matching: AKT1, AKT2, AKT3, IFI27, PSMD9, ZNRD2, DCTN6, TMED7, H3P23, E2F1, E2F2, E2F3, E2F4, E2F5, E2F6, E2F7, E2F8, MYC

Caption: Proposed signaling pathway involved in the action of pancracine in A549 cells.
